Schematic representation of the spliceosome pathway in yeast

Organism: Plasmodium falciparum 3D7
Source: Malaria Parasite Metabolic Pathways (MPMP)

Category: Genetic Information Processing > Transcription- Biogenesis of RNA

Proteins in the map:
- archease: PF3D7_1429000 (protein archease, putative)
- Brr2 (EC 3.6.4.13): PF3D7_0422500 (pre-mRNA-splicing helicase BRR2, putative)
- Dbr1 (EC 3.1.4.-): PF3D7_1340600 (RNA lariat debranching enzyme, putative)
- NTC: PF3D7_1472000 (pre-mRNA-splicing factor ISY1, putative)
- Prp16 (EC 3.6.4.13): PF3D7_1364300 (pre-mRNA-splicing factor ATP-dependent RNA helicase PRP16)
- Prp2 (EC 3.6.4.13): PF3D7_1231600 (pre-mRNA-splicing factor ATP-dependent RNA helicase PRP2, putative)
- Prp22 (EC 3.6.4.13): PF3D7_1030100 (pre-mRNA-splicing factor ATP-dependent RNA helicase PRP22, putative)
- Prp28 (EC 3.6.4.13): PF3D7_0518500 (ATP-dependent RNA helicase DDX23, putative)
- Prp43 (EC 3.6.4.13): PF3D7_0917600 (pre-mRNA-splicing factor ATP-dependent RNA helicase PRP43, putative)
- Prp5: PF3D7_0508700 (pre-mRNA-processing ATP-dependent RNA helicase PRP5, putative)
- Sub2 (EC 3.6.4.13): PF3D7_0209800 (ATP-dependent RNA helicase UAP56)
- U1: PF3D7_0218500 (small nuclear ribonucleoprotein Sm D2, putative); PF3D7_0812700 (U1 small nuclear ribonucleoprotein c, putative); PF3D7_0822300 (small nuclear ribonucleoprotein G, putative); PF3D7_0935000 (U2 small nuclear ribonucleoprotein B'', putative); PF3D7_1126900 (small nuclear ribonucleoprotein F, putative); PF3D7_1243100 (zinc finger protein, putative); PF3D7_1306900 (U1 small nuclear ribonucleoprotein A, putative); PF3D7_1367100 (U1 small nuclear ribonucleoprotein 70 kda homolog, putative); PF3D7_1402400 (zinc finger protein, putative)
- U2: PF3D7_0319500 (RNA-binding protein, putative); PF3D7_0728900 (RNA-binding protein, putative); PF3D7_0935000 (U2 small nuclear ribonucleoprotein B'', putative); PF3D7_1369700 (U2 small nuclear ribonucleoprotein A', putative)
- U4/U6: PF3D7_0520300 (U6 snRNA-associated Sm-like protein LSm2, putative); PF3D7_0818000 (U4/U6.U5 small nuclear ribonucleoprotein, putative); PF3D7_1309300 (U4/U6 small nuclear ribonucleoprotein PRP3, putative); PF3D7_1343900 (U4/U6 small nuclear ribonucleoprotein PRP4, putative)
- U5: PF3D7_0822300 (small nuclear ribonucleoprotein G, putative); PF3D7_0822800 (U5 small nuclear ribonucleoprotein 40 kda protein, putative); PF3D7_1003800 (U5 small nuclear ribonucleoprotein component, putative); PF3D7_1110200 (pre-mRNA-processing factor 6, putative)
